Proteins targeted by the thioredoxin superfamily enzymes

Organism: Plasmodium falciparum 3D7
Source: Malaria Parasite Metabolic Pathways (MPMP)

Proteins in the map:
- PF3D7_0303600: plasmoredoxin
- PF3D7_1438900: thioredoxin peroxidase 1
- PF3D7_0802200: 1-cys peroxiredoxin
- PF3D7_1352500: thioredoxin-related protein, putative
- PF3D7_1348100
- PF3D7_0818200: 14-3-3 protein
- PF3D7_1403900: serine/threonine protein phosphatase cpped1
- PF3D7_0922200: S-adenosylmethionine synthetase
- PF3D7_0608800: ornithine aminotransferase
- PF3D7_0520900: S-adenosyl-L-homocysteine hydrolase adenosylhomocysteinase
- PF3D7_1408100: plasmepsin III histo-aspartic protease
- PF3D7_0624000: hexokinase
- PF3D7_0626800: pyruvate kinase
- PF3D7_1120100: phosphoglycerate mutase, putative
- PF3D7_1437200: ribonucleoside-diphosphate reductase large subunit, putative
- PF3D7_0920800: inosine-5'-monophosphate dehydrogenase
- PF3D7_1214100: GPI ethanolamine phosphate transferase 3, putative
- PF3D7_0902400: serine/threonine protein kinase, FIKK family
- PF3D7_1307800: centrosomal protein cep170, putative
- PF3D7_0917900: PfHsp70-2
- PF3D7_0818900: PfHsp70-1
- PF3D7_0831700: PfHsp70-x
- PF3D7_0708400: heat shock protein 90
- PF3D7_1468700
- PF3D7_1123700: ribosomal protein l37, mitochondrial, putative
- PF3D7_0417200
- PF3D7_1246200: actin I
- PF3D7_0321800: WD repeat-containing protein, putative
- PF3D7_0418000
- PF3D7_0923800
- PF3D7_1419800: glutathione reductase
- PF3D7_0406400
- PF3D7_1116700: dipeptidyl aminopeptidase 1 cathepsin C, homolog
- PF3D7_0307100: 40S ribosomal protein S12, putative
- PF3D7_0422400: 40S ribosomal protein S19
- PF3D7_0516200
- PF3D7_1357100: elongation factor 1-alpha
- PF3D7_0209800
- PF3D7_0318800: triosephosphate isomerase, putative
- PF3D7_0306300: glutaredoxin 1
- PF3D7_1343000: phosphoethanolamine N-methyltransferase
- PF3D7_0826700: receptor for activated c kinase
- PF3D7_1462800: glyceraldehyde-3-phosphate dehydrogenase
- PF3D7_1324900: L-lactate dehydrogenase
- PF3D7_1451100: elongation factor 2
- PF3D7_0208500
- PF3D7_1362100: 14-3-3 protein
- PF3D7_1124700: GrpE protein homolog, mitochondrial, putative

Category: Biochemistry > Redox Metabolism
